Role of Inp53p and other machinery in trafficking of TGN resident proteins between the TGN and endosomes
The Synaptojanin-like Protein Inp53/Sjl3 Functions with Clathrin in a Yeast TGN-to-Endosome Pathway Distinct from the GGA Protein-dependent Pathway. Seon-Ah Ha, et al. Mol Biol Cell. 2003 Apr;14(4):1319-1333. PMC153103, F11

A model for the role of Inp53p and other machinery in trafficking of TGN resident proteins between the TGN and endosomes. In this model the AP-1 adaptor complex, clathrin, and Inp53p are required for anterograde TGN-to-early endosome transport while clathrin and the GGA proteins are required for TGN-to-PVC transport. TGN proteins such as A-ALP (A) tend to cycle between the TGN and early endosome and infrequently enter the PVC perhaps because of inefficient sorting at the TGN or early endosome. Inp53p acts in concert with the AP-1/clathrin perhaps in vesicle uncoating. In contrast, proteins such as Vps10p and Cps1p (V) are transported directly to from the TGN to the PVC via the GGA/clathrin pathway.

Possible Homo sapiens genes, matched automatically to the figure's text: TG, CLTA, CLTB, CLTC, FOS, FOSB, JUN, JUNB, JUND
